3D-structure (part 2 of 3)
Organism: Homo sapiens
Source: UniProt keyword, keyword

Members (8599):
GLOD5, GLP1R, GLP2R, GLRA1, GLRA2, GLRA3, GLRB, GLRX, GLRX2, GLRX3, GLRX5, GLS, GLS2, GLTP, GLUD1, GLUD2, GLUL, GLYR1, GM2A, GMDS, GMEB1, GMFG, GMIP, GMNC, GMNN, GMPPA, GMPPB, GMPR, GMPR2, GMPS, GNA11, GNA12, GNA13, GNAI1, GNAI2, GNAI3, GNAL, GNAO1, GNAQ, GNAS, GNAT1, GNAT2, GNAT3, GNAZ, GNB1, GNB2, GNB5, GNE, GNG2, GNGT1
GNL2, GNL3, GNLY, GNMT, GNPDA1, GNPNAT1, GNPTAB, GNRH1, GNRHR, GOLGA2, GOLGA4, GOLGA7, GOLM1, GOLPH3, GON7, GOPC, GORASP1, GORASP2, GOSR2, GOT1, GOT2, GP1BA, GP1BB, GP2, GP6, GP9, GPAA1, GPAM, GPBAR1, GPC1, GPC2, GPC3, GPCPD1, GPD1, GPD1L, GPER1, GPHN, GPI, GPIHBP1, GPKOW, GPR101, GPR119, GPR12, GPR132, GPR139, GPR15, GPR155, GPR156, GPR158, GPR15LG
GPR161, GPR17, GPR174, GPR179, GPR183, GPR20, GPR21, GPR3, GPR34, GPR35, GPR4, GPR52, GPR55, GPR6, GPR61, GPR65, GPR68, GPR84, GPR88, GPRC5D, GPS1, GPS2, GPSM2, GPT2, GPX1, GPX2, GPX3, GPX4, GPX5, GPX7, GPX8, GRAMD1C, GRAP2, GRB10, GRB14, GRB2, GRB7, GREM1, GRHL1, GRHL2, GRHPR, GRIA1, GRIA2, GRID1, GRID2, GRIK1, GRIK2, GRIN1, GRIN2A, GRIN2B
GRIN2C, GRIN2D, GRIN3A, GRIP1, GRIP2, GRK1, GRK2, GRK4, GRK5, GRK6, GRM1, GRM2, GRM3, GRM4, GRM5, GRM7, GRM8, GRN, GRP, GRPEL1, GRPR, GRSF1, GSC, GSDMB, GSDMD, GSK3A, GSK3B, GSKIP, GSN, GSPT1, GSPT2, GSR, GSS, GSTA1, GSTA2, GSTA3, GSTA4, GSTK1, GSTM1, GSTM2, GSTM3, GSTM4, GSTO1, GSTO2, GSTP1, GSTT1, GSTT2, GSTT2B, GSTZ1, GTF2A1
GTF2A2, GTF2B, GTF2E1, GTF2E2, GTF2F1, GTF2F2, GTF2H1, GTF2H2, GTF2H3, GTF2H4, GTF2H5, GTF2I, GTF2IRD1, GTF2IRD2B, GTF3C1, GTF3C2, GTF3C3, GTF3C4, GTF3C5, GTF3C6, GTPBP10, GTPBP4, GTPBP6, GTSE1, GUCA1C, GUCA2A, GUCA2B, GUCY1A1, GUCY1B1, GUCY2C, GUK1, GULP1, GUSB, GYG1, GYG2, GYPA, GYPB, GYPC, GYS1, GZMA, GZMB, GZMH, GZMK, GZMM, H1-0, H1-1, H1-10, H1-2, H1-3, H1-4
H1-5, H2AB3, H2AC1, H2AC12, H2AC14, H2AC15, H2AC18, H2AC20, H2AC25, H2AC4, H2AC6, H2AC7, H2AJ, H2AX, H2AZ1, H2AZ2, H2BC1, H2BC11, H2BC12, H2BC15, H2BC17, H2BC18, H2BC21, H2BC26, H2BC3, H2BC7, H2BC9, H2BW1, H3-3A, H3-4, H3-5, H3-7, H3C11, H3C15, H3Y1, H3Y2, H4C4, H6PD, HAAO, HACE1, HADH, HADHA, HADHB, HAGH, HAMP, HAO1, HARS1, HASPIN, HAT1, HAUS1
HAUS2, HAUS3, HAUS4, HAUS5, HAUS6, HAUS7, HAUS8, HAVCR1, HAVCR2, HBA2, HBB, HBD, HBE1, HBEGF, HBG1, HBG2, HBP1, HBS1L, HBZ, HCAR2, HCAR3, HCFC1, HCK, HCN1, HCN2, HCN3, HCN4, HCRT, HCRTR1, HCRTR2, HDAC1, HDAC2, HDAC3, HDAC4, HDAC5, HDAC6, HDAC7, HDAC8, HDAC9, HDC, HDDC2, HDDC3, HDGF, HDGFL2, HDGFL3, HDHD2, HDHD3, HDLBP, HDX, HEATR1
HEBP2, HECTD1, HECW1, HECW2, HEG1, HELB, HELLS, HEMK2, HENMT1, HEPACAM, HERC1, HERC2, HERC5, HERC6, HERPUD1, HERPUD2, HES1, HESX1, HEXA, HEXB, HEXIM1, HEY1, HFE, HGD, HGF, HGFAC, HGS, HGSNAT, HHAT, HHEX, HHIP, HIBADH, HIBCH, HIC2, HIF1A, HIF1AN, HIF3A, HIGD1A, HIGD1B, HIKESHI, HINT1, HINT2, HIP1, HIP1R, HIPK2, HIPK3, HIRA, HIVEP1, HJURP, HJV
HK1, HK2, HK3, HLA-A, HLA-B, HLA-C, HLA-DMA, HLA-DMB, HLA-DOA, HLA-DOB, HLA-DPA1, HLA-DPB1, HLA-DQA1, HLA-DQB1, HLA-DRA, HLA-DRB1, HLA-DRB3, HLA-DRB5, HLA-E, HLA-F, HLA-G, HLTF, HMBOX1, HMBS, HMCES, HMGA1, HMGB1, HMGB3, HMGCL, HMGCR, HMGCS1, HMGCS2, HMOX1, HMOX2, HNF1A, HNF1B, HNF4A, HNF4G, HNMT, HNRNPA1, HNRNPA2B1, HNRNPAB, HNRNPC, HNRNPD, HNRNPDL, HNRNPF, HNRNPH1, HNRNPH2, HNRNPK, HNRNPL
HNRNPLL, HNRNPM, HNRNPR, HNRNPUL1, HOGA1, HOMER3, HOMEZ, HOOK3, HORMAD1, HOXA13, HOXB1, HOXB13, HOXC9, HP, HP1BP3, HPCA, HPCAL1, HPD, HPF1, HPGD, HPGDS, HPN, HPRT1, HPSE, HRAS, HRH1, HRH2, HRH3, HRH4, HRK, HS3ST1, HS3ST3A1, HS3ST5, HSBP1, HSCB, HSD11B1, HSD17B1, HSD17B10, HSD17B11, HSD17B13, HSD17B14, HSD17B4, HSD17B8, HSDL2, HSF1, HSF2, HSF2BP, HSF4, HSH2D, HSP90AA1
HSP90AB1, HSP90B1, HSPA1A, HSPA1B, HSPA1L, HSPA2, HSPA5, HSPA6, HSPA8, HSPA9, HSPB1, HSPB2, HSPB3, HSPB6, HSPB7, HSPB8, HSPBP1, HSPD1, HSPE1, HSPG2, HSPH1, HTATIP2, HTATSF1, HTD2, HTR1A, HTR1B, HTR1D, HTR1E, HTR1F, HTR2A, HTR2B, HTR2C, HTR3A, HTR4, HTR5A, HTR6, HTR7, HTRA1, HTRA2, HTRA3, HTT, HUS1, HUWE1, HVCN1, HYAL1, HYCC1, HYDIN, HYPK, IAPP, IBA57
ICAM1, ICAM2, ICAM3, ICAM5, ICOS, ICOSLG, ID2, ID3, IDE, IDH1, IDH2, IDH3A, IDH3B, IDH3G, IDI1, IDI2, IDO1, IDS, IDUA, IFFO1, IFI16, IFI27L1, IFIH1, IFIT1, IFIT2, IFIT3, IFIT5, IFNA13, IFNA2, IFNA8, IFNAR1, IFNAR2, IFNB1, IFNG, IFNGR1, IFNGR2, IFNL1, IFNL3, IFNL4, IFNLR1, IFNW1, IFT122, IFT140, IFT172, IFT25, IFT43, IGBP1, IGF1, IGF1R, IGF2
IGF2BP1, IGF2BP2, IGF2BP3, IGF2R, IGFALS, IGFBP1, IGFBP2, IGFBP3, IGFBP4, IGFBP5, IGFBP6, IGFBP7, IGFBPL1, IGHA1, IGHA2, IGHD, IGHE, IGHG1, IGHG2, IGHG3, IGHG4, IGHM, IGHMBP2, IGHV1-2, IGHV1-69D, IGHV1-8, IGHV3-21, IGHV3-23, IGHV3-30-3, IGHV3-33, IGHV3-7, IGHV4-39, IGHV4-59, IGHV4-61, IGKC, IGKV1-33, IGKV1-39, IGKV1D-33, IGKV3-11, IGKV3-20, IGKV4-1, IGLC1, IGLC2, IGLC3, IGLL1, IGLL5, IGLON5, IGLV1-36, IGLV1-47, IGLV2-14
IGLV2-8, IGLV3-19, IGLV6-57, IGSF9, IHH, IK, IKBKB, IKBKG, IKZF1, IKZF2, IKZF4, IL10, IL10RA, IL10RB, IL11, IL11RA, IL12A, IL12B, IL12RB1, IL12RB2, IL13, IL13RA1, IL13RA2, IL15, IL15RA, IL16, IL17A, IL17F, IL17RA, IL17RB, IL17RC, IL18, IL18BP, IL18R1, IL18RAP, IL19, IL1A, IL1B, IL1F10, IL1R1, IL1R2, IL1RAP, IL1RAPL1, IL1RAPL2, IL1RL1, IL1RL2, IL1RN, IL2, IL20, IL20RA
IL20RB, IL21, IL21R, IL22, IL22RA1, IL22RA2, IL23A, IL23R, IL24, IL25, IL27, IL27RA, IL2RA, IL2RB, IL2RG, IL3, IL33, IL34, IL36A, IL36G, IL36RN, IL37, IL3RA, IL4, IL4R, IL5, IL5RA, IL6, IL6R, IL6ST, IL7, IL7R, IL9, IL9R, ILF3, ILK, ILRUN, IMP3, IMP4, IMPA1, IMPA2, IMPDH1, IMPDH2, INCENP, INF2, ING1, ING3, ING4, ING5, INHBA
INHBB, INIP, INKA1, INMT, INO80, INO80B, INO80C, INPP5B, INPP5D, INPP5E, INPP5F, INPPL1, INS, INS-IGF2, INSC, INSIG1, INSIG2, INSL3, INSL5, INSM1, INSR, INSRR, INTS1, INTS10, INTS11, INTS13, INTS14, INTS15, INTS2, INTS3, INTS4, INTS5, INTS6, INTS7, INTS8, INTS9, INTU, IPCEF1, IPMK, IPO13, IPO4, IPO5, IPO9, IQCA1, IQCD, IQCG, IQGAP1, IQGAP2, IQGAP3, IQSEC1
IQSEC2, IQUB, IRAG2, IRAK1, IRAK2, IRAK3, IRAK4, IREB2, IRF2, IRF2BP2, IRF2BPL, IRF3, IRF4, IRF5, IRF7, IRGQ, IRS1, IRS2, ISCU, ISG15, ISG20, ISG20L2, IST1, ISY1, ITCH, ITGA1, ITGA2, ITGA2B, ITGA4, ITGA5, ITGA6, ITGAE, ITGAL, ITGAM, ITGAV, ITGAX, ITGB1, ITGB1BP1, ITGB2, ITGB3, ITGB3BP, ITGB4, ITGB5, ITGB6, ITGB7, ITGB8, ITIH1, ITIH4, ITK, ITLN1
ITM2B, ITPA, ITPK1, ITPKA, ITPKC, ITPR3, ITSN1, ITSN2, IVD, IVNS1ABP, IWS1, IYD, IZUMO1, IZUMO1R, JADE1, JAG1, JAG2, JAGN1, JAK1, JAK2, JAK3, JARID2, JCHAIN, JMJD1C, JMJD6, JMJD7, JOSD2, JPH1, JPH2, JTB, JUN, JUND, JUP, KALRN, KANK1, KANK2, KANSL1, KANSL2, KARS1, KASH5, KAT2A, KAT2B, KAT5, KAT6A, KAT6B, KAT7, KAT8, KATNA1, KATNAL1, KBTBD12
KBTBD2, KBTBD4, KBTBD6, KCNA3, KCNAB2, KCNB1, KCNC1, KCNC4, KCND2, KCND3, KCNE1, KCNE2, KCNE3, KCNH1, KCNH2, KCNH5, KCNH7, KCNIP1, KCNIP2, KCNIP3, KCNJ11, KCNJ2, KCNJ4, KCNJ9, KCNK1, KCNK10, KCNK13, KCNK2, KCNK3, KCNK4, KCNK9, KCNMA1, KCNMB2, KCNMB4, KCNN2, KCNN4, KCNQ1, KCNQ2, KCNQ3, KCNQ4, KCNQ5, KCNT1, KCNU1, KCTD1, KCTD10, KCTD12, KCTD13, KCTD15, KCTD16, KCTD17
KCTD5, KCTD8, KCTD9, KDM1A, KDM1B, KDM2A, KDM2B, KDM3B, KDM4A, KDM4B, KDM4C, KDM4D, KDM4E, KDM5A, KDM5B, KDM5C, KDM5D, KDM6A, KDM6B, KDM7A, KDM8, KDR, KEAP1, KHDC4, KHDRBS1, KHDRBS3, KHK, KHNYN, KHSRP, KIAA0319, KIAA0319L, KIF11, KIF13B, KIF15, KIF16B, KIF18A, KIF1A, KIF1B, KIF1C, KIF20A, KIF21A, KIF22, KIF23, KIF2A, KIF2C, KIF3B, KIF3C, KIF4A, KIF5A, KIF5B
KIF7, KIF9, KIFBP, KIFC1, KIFC3, KIN, KIR2DL1, KIR2DL2, KIR2DL3, KIR2DL4, KIR2DS2, KIR2DS4, KIR3DL1, KIRREL3, KISS1, KISS1R, KIT, KITLG, KL, KLB, KLC1, KLC2, KLF1, KLF10, KLF15, KLF4, KLF5, KLHDC10, KLHDC2, KLHDC3, KLHL11, KLHL12, KLHL17, KLHL2, KLHL20, KLHL22, KLHL26, KLHL3, KLHL40, KLHL7, KLK1, KLK10, KLK2, KLK3, KLK4, KLK5, KLK6, KLK7, KLK8, KLKB1
KLRB1, KLRC1, KLRC2, KLRD1, KLRF2, KLRG1, KLRK1, KMO, KMT2A, KMT2B, KMT2C, KMT2D, KMT2E, KMT5A, KMT5B, KMT5C, KNG1, KNL1, KNTC1, KPNA1, KPNA2, KPNA4, KPNA5, KPNA6, KPNB1, KRAS, KREMEN1, KRIT1, KRR1, KRT1, KRT10, KRT14, KRT19, KRT5, KRT6A, KRT7, KRT8, KSR1, KSR2, KYAT1, KYNU, L1CAM, L1RE1, L1TD1, L3HYPDH, L3MBTL1, L3MBTL2, L3MBTL3, LACTB, LACTB2
LAG3, LAGE3, LAIR1, LALBA, LAMA2, LAMA5, LAMB1, LAMC1, LAMP1, LAMP2, LAMP3, LAMTOR1, LAMTOR2, LAMTOR3, LAMTOR4, LAMTOR5, LANCL1, LANCL2, LARGE1, LARP1, LARP4, LARP4B, LARP6, LARP7, LARS1, LAS1L, LASP1, LAT2, LATS1, LATS2, LBR, LCAT, LCK, LCMT1, LCN1, LCN15, LCN2, LCOR, LCP1, LCP2, LDB1, LDB3, LDHA, LDHB, LDHC, LDLR, LDLRAD3, LDLRAP1, LEAP2, LECT2
LEMD3, LEO1, LEP, LEPR, LETM1, LGALS1, LGALS13, LGALS14, LGALS16, LGALS2, LGALS3, LGALS3BP, LGALS4, LGALS7B, LGALS8, LGALS9, LGALSL, LGI1, LGMN, LGR4, LGR5, LHCGR, LHPP, LHX4, LHX9, LIF, LIFR, LIG1, LIG3, LIG4, LILRA2, LILRA3, LILRA5, LILRA6, LILRB1, LILRB2, LILRB4, LIMA1, LIMD2, LIMK1, LIMK2, LIMS1, LIMS2, LIN28A, LIN28B, LIN37, LIN52, LIN54, LIN7B, LIN7C
LIN9, LINGO1, LIPA, LIPF, LLGL1, LLGL2, LLPH, LMAN1, LMNA, LMNB1, LMNB2, LMO2, LMO4, LMO7, LMOD1, LMOD2, LMTK3, LMX1A, LNPEP, LNX1, LNX2, LONP1, LOXL2, LPA, LPAR1, LPAR2, LPAR6, LPL, LPXN, LRBA, LRFN5, LRG1, LRIG1, LRP1, LRP2, LRP4, LRP6, LRP8, LRPAP1, LRPPRC, LRR1, LRRC26, LRRC32, LRRC34, LRRC3B, LRRC4, LRRC47, LRRC4C, LRRC7, LRRC8A
LRRC8C, LRRC8D, LRRFIP1, LRRK1, LRRK2, LRRTM2, LSG1, LSM10, LSM11, LSM14A, LSM2, LSM3, LSM4, LSM5, LSM6, LSM7, LSM8, LSP1, LSS, LTA, LTA4H, LTB, LTB4R, LTBP1, LTBR, LTC4S, LTF, LTK, LTN1, LTV1, LXN, LY6G6D, LY75, LY86, LY96, LYAR, LYN, LYNX1, LYPD1, LYPD3, LYPD6, LYPD6B, LYPLA1, LYPLA2, LYPLAL1, LYRM4, LYSMD1, LYVE1, LYZ, LZTS1
M6PR, MAB21L1, MACF1, MACROD1, MACROD2, MACROH2A1, MACROH2A2, MAD1L1, MAD2L1, MAD2L1BP, MAD2L2, MADCAM1, MAEA, MAEL, MAF1, MAFA, MAFG, MAGEA1, MAGEA10, MAGEA11, MAGEA3, MAGEA4, MAGEA8, MAGEB1, MAGI1, MAGI2, MAGI3, MAGIX, MAGOH, MAGOHB, MAGT1, MAJIN, MAK16, MALSU1, MALT1, MAML1, MAN1B1, MANEA, MANF, MAOA, MAOB, MAP1LC3A, MAP1LC3B, MAP1LC3C, MAP2K1, MAP2K2, MAP2K4, MAP2K5, MAP2K6, MAP2K7
MAP3K1, MAP3K10, MAP3K11, MAP3K12, MAP3K14, MAP3K15, MAP3K2, MAP3K20, MAP3K21, MAP3K3, MAP3K5, MAP3K7, MAP3K8, MAP3K9, MAP4K1, MAP4K3, MAP4K4, MAP7, MAPDA, MAPK1, MAPK10, MAPK11, MAPK12, MAPK13, MAPK14, MAPK3, MAPK6, MAPK7, MAPK8, MAPK8IP1, MAPK8IP2, MAPK8IP3, MAPK9, MAPKAP1, MAPKAPK2, MAPKAPK3, MAPRE1, MAPRE3, MAPT, MARCHF8, MARF1, MARK1, MARK2, MARK3, MARK4, MARS1, MARVELD2, MASP1, MASP2, MAST1
MAST2, MAST3, MAST4, MASTL, MAT1A, MAT2A, MAT2B, MATCAP1, MATK, MAVS, MAX, MB, MB21D2, MBD1, MBD2, MBD3, MBD4, MBL2, MBLAC1, MBNL1, MBNL2, MBOAT7, MBP, MBTD1, MBTPS1, MC1R, MC2R, MC3R, MC4R, MC5R, MCAM, MCAT, MCC, MCCC1, MCCC2, MCEE, MCFD2, MCHR1, MCHR2, MCIDAS, MCL1, MCM2, MCM3, MCM3AP, MCM4, MCM5, MCM6, MCM7, MCM8, MCM9
MCMBP, MCOLN1, MCOLN2, MCOLN3, MCPH1, MCTP2, MCTS1, MCU, MDC1, MDFIC, MDGA1, MDH1, MDH2, MDK, MDM2, MDM4, MDP1, ME1, ME2, ME3, MEAK7, MECOM, MECP2, MECR, MED1, MED10, MED11, MED12, MED13, MED14, MED15, MED16, MED17, MED18, MED19, MED20, MED21, MED22, MED23, MED24, MED25, MED26, MED27, MED28, MED29, MED30, MED31, MED4, MED6, MED7
MED8, MED9, MEF2A, MEF2B, MEF2D, MEFV, MEIG1, MEIS1, MEIS2, MELK, MELTF, MEMO1, MEN1, MEP1A, MEP1B, MEPCE, MERTK, MET, METAP1, METAP1D, METAP2, METTL1, METTL13, METTL14, METTL15, METTL16, METTL17, METTL18, METTL21A, METTL21C, METTL3, METTL5, METTL6, METTL9, MEX3C, MEX3D, MFAP1, MFAP4, MFN1, MFN2, MFSD10, MFSD2A, MGAM, MGAT2, MGAT4A, MGAT5, MGLL, MGME1, MGMT, MGST2
MIA, MIA3, MIB1, MICA, MICAL1, MICAL2, MICAL3, MICALL1, MICB, MICU1, MICU2, MICU3, MID1, MID2, MIDEAS, MIEF1, MIEF2, MIEN1, MIF, MINDY1, MINDY2, MIOS, MIOX, MIS12, MIS18A, MIS18BP1, MITD1, MITF, MKI67, MKLN1, MKNK1, MKNK2, MLANA, MLEC, MLF1, MLH1, MLKL, MLLT1, MLLT10, MLLT3, MLN, MLNR, MLST8, MLXIPL, MLYCD, MMAA, MMAB, MMACHC, MMADHC, MME
MMGT1, MMP1, MMP10, MMP12, MMP13, MMP14, MMP16, MMP2, MMP20, MMP3, MMP7, MMP8, MMP9, MMUT, MNAT1, MNDA, MNS1, MOAP1, MOB1A, MOB4, MOCS2, MOCS3, MORC2, MORC3, MORC4, MORF4L1, MORN3, MOSPD2, MPC1, MPC2, MPDZ, MPEG1, MPG, MPHOSPH10, MPHOSPH6, MPHOSPH8, MPIG6B, MPL, MPO, MPP1, MPP2, MPP7, MPST, MPZ, MPZL1, MR1, MRAP, MRAS, MRC1, MRC2
MRE11, MRGBP, MRGPRD, MRGPRX1, MRGPRX2, MRGPRX4, MRI1, MRM2, MRM3, MRPL1, MRPL10, MRPL11, MRPL12, MRPL13, MRPL14, MRPL15, MRPL16, MRPL17, MRPL18, MRPL19, MRPL2, MRPL20, MRPL21, MRPL22, MRPL23, MRPL24, MRPL27, MRPL28, MRPL3, MRPL30, MRPL32, MRPL33, MRPL34, MRPL35, MRPL36, MRPL37, MRPL38, MRPL39, MRPL4, MRPL40, MRPL41, MRPL42, MRPL43, MRPL44, MRPL45, MRPL46, MRPL47, MRPL48, MRPL49, MRPL50
MRPL51, MRPL52, MRPL53, MRPL54, MRPL55, MRPL57, MRPL58, MRPL9, MRPS10, MRPS11, MRPS12, MRPS14, MRPS15, MRPS16, MRPS17, MRPS18A, MRPS18B, MRPS18C, MRPS2, MRPS21, MRPS22, MRPS23, MRPS24, MRPS25, MRPS26, MRPS27, MRPS28, MRPS30, MRPS31, MRPS33, MRPS34, MRPS35, MRPS5, MRPS6, MRPS7, MRPS9, MRRF, MRS2, MRTFA, MRTO4, MS4A1, MS4A2, MSH2, MSH3, MSH6, MSI2, MSL1, MSL2, MSL3, MSLN
MSMB, MSN, MSR1, MSRB1, MSRB3, MST1, MST1R, MSTN, MT-ATP6, MT-ATP8, MT-CO1, MT-CO2, MT-CO3, MT-CYB, MT-ND1, MT-ND2, MT-ND3, MT-ND4, MT-ND4L, MT-ND5, MT-ND6, MT-RNR2, MT2A, MT3, MTA1, MTAP, MTARC1, MTCP1, MTDH, MTERF1, MTERF3, MTERF4, MTF2, MTG1, MTG2, MTHFD1, MTHFD2, MTHFD2L, MTHFR, MTHFS, MTHFSD, MTIF2, MTIF3, MTMR1, MTMR2, MTMR6, MTMR8, MTNR1A, MTNR1B, MTOR
MTPAP, MTPN, MTR, MTRES1, MTREX, MTRF1, MTRF1L, MTRFR, MTRR, MTSS1, MTTP, MUC1, MUC16, MUC2, MUC5AC, MUC5B, MUL1, MUS81, MUSK, MUTYH, MVB12A, MVB12B, MVD, MVK, MVP, MX1, MX2, MXD1, MXRA8, MYBL2, MYBPC1, MYBPC2, MYBPC3, MYC, MYCBP, MYCBP2, MYCN, MYD88, MYDGF, MYF5, MYH10, MYH14, MYH7, MYH9, MYL2, MYL3, MYL6B, MYLIP, MYLK, MYLK2
MYLK4, MYNN, MYO10, MYO15A, MYO15B, MYO1C, MYO1H, MYO3A, MYO5A, MYO5B, MYO5C, MYO6, MYO7A, MYO7B, MYO9B, MYOC, MYOF, MYOM1, MYORG, MYOT, MYOZ1, MYRF, MYSM1, MYT1, MYZAP, MZB1, MZF1, MZT1, MZT2A, Mgu, N4BP1, N4BP2, NAA10, NAA15, NAA20, NAA25, NAA30, NAA35, NAA38, NAA40, NAA50, NAA60, NAA80, NAAA, NAALAD2, NAALADL1, NAB1, NABP2, NACA, NACC1
NADK, NADK2, NADSYN1, NAE1, NAF1, NAGA, NAGK, NAGLU, NAGS, NAIP, NALCN, NALF1, NAMPT, NANOG, NANOS1, NANP, NANS, NAP1L1, NAPEPLD, NAPRT, NARS1, NASP, NAT1, NAT10, NAT2, NAV2, NBEA, NBL1, NBN, NBR1, NCAM1, NCAM2, NCAPG, NCAPH, NCBP1, NCBP2, NCBP3, NCF1, NCF2, NCF4, NCK1, NCK2, NCKAP1, NCKIPSD, NCL, NCLN, NCOA1, NCOA2, NCOA3, NCOA4
NCOA5, NCOA7, NCOR1, NCOR2, NCR1, NCR2, NCR3, NCR3LG1, NCS1, NCSTN, NDC1, NDC80, NDE1, NDEL1, NDOR1, NDP, NDRG1, NDRG2, NDRG3, NDST1, NDUFA1, NDUFA10, NDUFA11, NDUFA12, NDUFA13, NDUFA2, NDUFA3, NDUFA4, NDUFA5, NDUFA6, NDUFA7, NDUFA8, NDUFA9, NDUFAB1, NDUFB1, NDUFB10, NDUFB11, NDUFB2, NDUFB3, NDUFB4, NDUFB5, NDUFB6, NDUFB7, NDUFB8, NDUFB9, NDUFC1, NDUFC2, NDUFS1, NDUFS2, NDUFS3
NDUFS4, NDUFS5, NDUFS6, NDUFS7, NDUFS8, NDUFV1, NDUFV2, NDUFV3, NEB, NEBL, NECAP1, NECTIN1, NECTIN2, NECTIN3, NECTIN4, NEDD4, NEDD4L, NEDD8, NEDD9, NEGR1, NEIL1, NEIL3, NEK1, NEK2, NEK7, NEK9, NELFA, NELFB, NELFCD, NELFE, NELL1, NELL2, NEMF, NEO1, NET1, NEU2, NEURL4, NF1, NF2, NFASC, NFAT5, NFATC1, NFATC2, NFATC2IP, NFATC3, NFATC4, NFE2, NFE2L2, NFIL3, NFIX
NFKB1, NFKB2, NFKBIA, NFKBIB, NFKBIZ, NFRKB, NFS1, NFU1, NFYA, NFYB, NFYC, NGB, NGDN, NGF, NGFR, NGLY1, NHEJ1, NHERF1, NHERF2, NHERF4, NHLRC2, NHP2, NIBAN2, NIFK, NINJ1, NINJ2, NIP7, NIPBL, NISCH, NKAP, NKRF, NKTR, NKX2-5, NKX3-1, NLE1, NLGN1, NLGN2, NLGN3, NLGN4X, NLN, NLRC4, NLRP1, NLRP10, NLRP12, NLRP14, NLRP2, NLRP3, NLRP4, NLRP5, NLRP6
NLRP7, NLRP9, NLRX1, NMB, NMBR, NMD3, NME1, NME2, NME3, NME4, NME5, NME7, NME9, NMNAT1, NMNAT3, NMRAL1, NMRK1, NMS, NMT1, NMT2, NMU, NMUR1, NMUR2, NNMT, NNT, NOA1, NOB1, NOC2L, NOC3L, NOCT, NOD1, NODAL, NOG, NOL10, NOL3, NOL6, NOL7, NOMO2, NONO, NOP10, NOP16, NOP2, NOP53, NOP56, NOP58, NOS1, NOS2, NOS3, NOSIP, NOSTRIN
NOTCH1, NOTCH2, NOTCH3, NOTCH4, NOTUM, NOVA1, NOVA2, NOX5, NOXA1, NOXO1, NPC1, NPC1L1, NPC2, NPEPPS, NPHP1, NPHP3, NPHS1, NPL, NPLOC4, NPM1, NPM2, NPPA, NPPB, NPPC, NPR1, NPR3, NPRL2, NPRL3, NPTN, NPTX1, NPY, NPY1R, NPY2R, NPY4R, NQO1, NQO2, NR0B1, NR0B2, NR1D1, NR1D2, NR1H2, NR1H3, NR1H4, NR1I2, NR1I3, NR2C2, NR2E1, NR2E3, NR2F1, NR2F2
NR3C1, NR3C2, NR4A1, NR4A2, NR4A3, NR5A1, NR5A2, NRARP, NRAS, NRBF2, NRCAM, NRDE2, NRF1, NRG1, NRIP1, NRP1, NRP2, NRTN, NRXN1, NRXN2, NSA2, NSD1, NSD2, NSD3, NSDHL, NSF, NSFL1C, NSL1, NSMCE1, NSMCE2, NSMCE3, NSUN4, NSUN5, NSUN6, NT5C, NT5C2, NT5C3A, NT5C3B, NT5E, NT5M, NTAN1, NTAQ1, NTF3, NTF4, NTHL1, NTM, NTMT1, NTMT2, NTN1, NTNG1
NTNG2, NTPCR, NTRK1, NTRK2, NTRK3, NTS, NTSR1, NUB1, NUCB1, NUDC, NUDCD3, NUDT1, NUDT10, NUDT12, NUDT14, NUDT15, NUDT16, NUDT16L1, NUDT17, NUDT18, NUDT2, NUDT21, NUDT22, NUDT3, NUDT4, NUDT5, NUDT6, NUDT7, NUDT9, NUF2, NUFIP1, NUMA1, NUMB, NUMBL, NUP107, NUP133, NUP153, NUP155, NUP160, NUP188, NUP205, NUP210, NUP214, NUP35, NUP37, NUP42, NUP43, NUP50, NUP54, NUP58
NUP62, NUP85, NUP88, NUP93, NUP98, NUS1, NUTF2, NUTM1, NVL, NXF1, NXT1, O00370, OARD1, OAS1, OAS3, OASL, OAT, OAZ1, OBP2A, OBSCN, OBSL1, OCLN, OCM, OCRL, ODAD1, ODAD2, ODAD3, ODAD4, ODC1, OGA, OGDH, OGFOD1, OGG1, OGT, OIP5, OLA1, OLAH, OLFM1, OLR1, OMD, ONECUT2, OOEP, OPA1, OPCML, OPN1LW, OPN1MW, OPRD1, OPRK1, OPRL1, OPRM1
OPTN, OR51B2, OR51E2, ORAI1, ORC1, ORC2, ORC3, ORC4, ORC5, ORC6, ORM1, ORM2, ORMDL3, OS9, OSBP, OSBPL11, OSBPL1A, OSBPL2, OSBPL3, OSBPL8, OSCAR, OSGEP, OSM, OST4, OSTC, OSTF1, OSTM1, OTC, OTUB1, OTUB2, OTUD1, OTUD3, OTUD5, OTUD7A, OTUD7B, OTULIN, OTULINL, OXA1L, OXCT1, OXSM, OXSR1, OXT, OXTR, P0DOX3, P0DOX5, P0DOX7, P0DOX8, P2RX1, P2RX3, P2RX4
P2RY1, P2RY10, P2RY12, P3H1, P4HA1, P4HA2, P4HB, P4HTM, PA2G4, PABIR1, PABPC1, PABPC3, PABPN1, PACC1, PACRG, PACSIN1, PACSIN2, PADI1, PADI2, PADI3, PADI4, PADI6, PAEP, PAF1, PAFAH1B1, PAFAH1B2, PAGE4, PAH, PAICS, PAIP1, PAIP2, PAK1, PAK2, PAK3, PAK4, PAK5, PAK6, PALB2, PALLD, PALS1, PANK1, PANK2, PANK3, PANX1, PANX2, PANX3, PAPOLA, PAPOLG, PAPPA, PAPPA2
PAPSS1, PAPSS2, PARD3, PARD6A, PARG, PARK7, PARN, PARP1, PARP10, PARP11, PARP12, PARP14, PARP15, PARP16, PARP2, PARP3, PARP4, PARP9, PARVA, PARVB, PASK, PATJ, PATL1, PATZ1, PAWR, PAX3, PAX5, PAX6, PAX8, PAXBP1, PAXIP1, PAXX, PBK, PBRM1, PBX1, PC, PCARE, PCBD2, PCBP1, PCBP2, PCCA, PCCB, PCDH1, PCDH10, PCDH15, PCDH17, PCDH18, PCDH19, PCDH7, PCDH8
PCDH9, PCDHGB3, PCF11, PCGF1, PCGF5, PCGF6, PCID2, PCIF1, PCK1, PCLAF, PCLO, PCM1, PCMT1, PCNA, PCOLCE, PCP4, PCSK9, PCTP, PCYT2, PDCD1, PDCD10, PDCD11, PDCD1LG2, PDCD4, PDCD5, PDCD6, PDCD6IP, PDCD7, PDCL, PDCL2, PDCL3, PDE10A, PDE12, PDE1B, PDE2A, PDE3A, PDE3B, PDE4A, PDE4B, PDE4C, PDE4D, PDE5A, PDE6C, PDE6D, PDE6G, PDE7A, PDE8A, PDE9A, PDF, PDGFA
PDGFB, PDGFRA, PDGFRB, PDHA1, PDHB, PDHX, PDIA3, PDIA4, PDIA5, PDIA6, PDILT, PDK1, PDK2, PDK3, PDK4, PDLIM1, PDLIM2, PDLIM4, PDLIM5, PDLIM7, PDPK1, PDPN, PDPR, PDS5B, PDX1, PDXK, PDXP, PDYN, PDZD7, PDZD8, PDZK1, PDZK1IP1, PDZRN3, PEA15, PEAK1, PEAK3, PEBP1, PECAM1, PECR, PEF1, PEG10, PEG3, PELI1, PELI2, PELO, PELP1, PENK, PEPD, PER2, PES1
PEX13, PEX14, PEX19, PEX3, PEX5, PF4, PF4V1, PFDN1, PFDN2, PFDN4, PFDN5, PFDN6, PFKFB1, PFKFB2, PFKFB3, PFKL, PFKM, PFKP, PFN1, PFN2, PGA4, PGAM1, PGAM5, PGC, PGD, PGF, PGK1, PGLYRP1, PGLYRP3, PGLYRP4, PGM1, PGM5, PGR, PGRMC1, PHACTR1, PHAX, PHB1, PHB2, PHC1, PHC3, PHETA1, PHF1, PHF10, PHF12, PHF13, PHF19, PHF2, PHF20, PHF20L1, PHF21A
PHF23, PHF24, PHF3, PHF5A, PHF6, PHF8, PHGDH, PHIP, PHKA1, PHKB, PHKG1, PHKG2, PHLDB2, PHOX2B, PHPT1, PHYH, PHYHD1, PI3, PI4K2A, PI4K2B, PI4KA, PI4KB, PIAS1, PIAS2, PIAS3, PICK1, PIDD1, PIERCE1, PIERCE2, PIEZO1, PIF1, PIGK, PIGR, PIGS, PIGT, PIGU, PIH1D1, PIK3AP1, PIK3C2A, PIK3C2G, PIK3C3, PIK3CA, PIK3CD, PIK3CG, PIK3R1, PIK3R2, PIK3R4, PIKFYVE, PILRA, PILRB
PIM1, PIM2, PIN1, PIN4, PINK1, PIP, PIP4K2A, PIP4K2B, PIP4K2C, PIP4P1, PIP5K1C, PIR, PITPNA, PITRM1, PITX2, PIWIL1, PIWIL2, PJA1, PKD1, PKD2, PKD2L1, PKIA, PKLR, PKM, PKMYT1, PKN1, PKN2, PKNOX1, PKP1, PKP2, PLA2G10, PLA2G15, PLA2G1B, PLA2G2A, PLA2G2E, PLA2G4A, PLA2G4D, PLA2G7, PLA2R1, PLAA, PLAAT2, PLAAT3, PLAAT4, PLAT, PLAU, PLAUR, PLCB2, PLCB3, PLCE1, PLCG1
PLCG2, PLD1, PLD2, PLD3, PLD4, PLEC, PLEK, PLEK2, PLEKHA1, PLEKHA3, PLEKHA4, PLEKHA5, PLEKHA6, PLEKHA7, PLEKHA8, PLEKHB2, PLEKHM1, PLEKHM2, PLEKHO1, PLG, PLK1, PLK2, PLK3, PLK4, PLN, PLOD3, PLP1, PLRG1, PLS3, PLSCR1, PLSCR4, PLXNA1, PLXNA2, PLXNA4, PLXNB1, PLXNB2, PLXNC1, PLXND1, PM20D2, PMAIP1, PMCH, PMEL, PMF1, PML, PMM1, PMM2, PMP2, PMS1, PMS2, PMVK
PNKP, PNLIP, PNLIPRP1, PNLIPRP2, PNMA2, PNMT, PNO1, PNOC, PNP, PNPO, PNPT1, PNRC2, POF1B, POFUT1, POFUT2, POGLUT1, POGLUT2, POGZ, POLA1, POLA2, POLB, POLD1, POLD2, POLD3, POLD4, POLDIP2, POLE, POLE2, POLG, POLG2, POLH, POLI, POLK, POLL, POLM, POLN, POLQ, POLR1A, POLR1B, POLR1C, POLR1D, POLR1E, POLR1F, POLR1G, POLR1H, POLR2A, POLR2B, POLR2C, POLR2D, POLR2E
POLR2F, POLR2G, POLR2H, POLR2I, POLR2J, POLR2K, POLR2L, POLR2M, POLR3A, POLR3B, POLR3C, POLR3D, POLR3E, POLR3F, POLR3G, POLR3GL, POLR3H, POLR3K, POLRMT, POM121, POMC, POMGNT1, POMGNT2, POMP, PON1, POP1, POP4, POP5, POP7, POR, PORCN, POSTN, POT1, POU1F1, POU2AF1, POU2F1, POU2F2, POU3F2, POU5F1, POU6F1, PPA1, PPAN, PPARA, PPARD, PPARG, PPARGC1A, PPARGC1B, PPBP, PPCDC, PPCS